Pathway figure: Based on the results of the bulk RNA-seq analysis of the ileum of TS/AF299-treated mice, pathways predominantly associated with groups of genes and signaling molecules with variable expression were examined
Paper: PMC12597476
Text mining of the figure suggests these Homo sapiens genes: IFNG, TAP2, TAP1, TAPBP, CANX, CALR, B2M, CTSB, CTSL, CTSS, CD4
